L-valine biosynthesis in Staphylococcus aureus (strain MW2)

Class: Amino-acid biosynthesis

Sub-pathway: L-valine from pyruvate
Step 2 of 4: Ketol-acid reductoisomerase (NADP(+)), gene ilvC (MW1980), UniProt P65153, EC 1.1.1.86
  (2R)-2,3-dihydroxy-3-methylbutanoate + NADP(+) = (2S)-2-acetolactate + NADPH + H(+) [RHEA:22068]
  (2R,3R)-2,3-dihydroxy-3-methylpentanoate + NADP(+) = (S)-2-ethyl-2-hydroxy-3-oxobutanoate + NADPH + H(+) [RHEA:13493]
  Cofactors: Mg(2+)
  Evidence for the pathway: by sequence model
Step 3 of 4: Dihydroxy-acid dehydratase, gene ilvD (MW1977), UniProt P65158, EC 4.2.1.9
  (2R)-2,3-dihydroxy-3-methylbutanoate => 3-methyl-2-oxobutanoate + H2O [RHEA:24809]
  (2R,3R)-2,3-dihydroxy-3-methylpentanoate => (S)-3-methyl-2-oxopentanoate + H2O [RHEA:27694]
  Cofactors: [2Fe-2S] cluster, Mg(2+)
  Evidence for the pathway: by sequence model
Step 4 of 4: Probable branched-chain-amino-acid aminotransferase, gene ilvE (MW0509), UniProt P63513, EC 2.6.1.42
  L-leucine + 2-oxoglutarate = 4-methyl-2-oxopentanoate + L-glutamate [RHEA:18321]
  L-isoleucine + 2-oxoglutarate = (S)-3-methyl-2-oxopentanoate + L-glutamate [RHEA:24801]
  L-valine + 2-oxoglutarate = 3-methyl-2-oxobutanoate + L-glutamate [RHEA:24813]
  Cofactors: pyridoxal 5'-phosphate
